Glycine biosynthesis in Stenotrophomonas maltophilia (strain K279a)

Class: Amino-acid biosynthesis

Sub-pathway: glycine from L-serine
Step 1 of 1: Serine hydroxymethyltransferase, gene glyA (Smlt0718), UniProt B2FNK2, EC 2.1.2.1
  (6R)-5,10-methylene-5,6,7,8-tetrahydrofolate + glycine + H2O = (6S)-5,6,7,8-tetrahydrofolate + L-serine [RHEA:15481]
  Cofactors: pyridoxal 5'-phosphate
  Location: Cytoplasm
  Evidence for the pathway: by sequence model
